Regulon: PtxS regulon
Organism: Pseudomonas aeruginosa PAO1
Source: CollecTF
Regulator gene: G3XD97, transcriptional regulator PtxS

Repressed targets (8):
Operon PA2259 to PA2263
  - ptxS (PA2259), transcriptional regulator PtxS: site TGAAACCGGTTTCA at NC_002516.2:2487772-2487785, Beta-gal reporter assay, DNAse footprinting, EMSA, PMID 22844393
  - PA2260, hypothetical protein
  - PA2261, 2-ketogluconate kinase
  - PA2262, 2-ketogluconate transporter
  - PA2263, 2-hydroxyacid dehydrogenase
Operon PA2264 to PA2266
  - PA2264, hypothetical protein: site TGAAACGTTTTTTC at NC_002516.2:2493123-2493136, DNAse footprinting, EMSA, PMID 22844393
  - PA2265, gluconate dehydrogenase
  - PA2266, cytochrome C
